TIPIN (Homo sapiens): relations recorded in Comparative Toxicogenomics Database
Pathway Commons computed the links between genes from records about chemicals. Many just mean that two genes share a chemical or a treatment in the cited papers.

TIPIN has its expression controlled by NOG [PMID 27188386].
TIPIN has its state changed by AQP7 [PMID 11972053, 32406909]; AQP9 [PMID 11972053, 19341753, 32406909]; AS3MT [PMID 28537708, 32406909]; CTSL [PMID 23968587, 32406909]; GSTO1 [PMID 16930657, 32406909]; PNP [PMID 12928150, 19248796, 32406909]; SLCO1B1 [PMID 16479312, 32406909].
TIPIN is affected by (S)-colchicine [PMID 24211769]; 14-Deoxy-11,12-didehydroandrographolide [PMID 22101062]; 17beta-estradiol [PMID 31614463]; Copper [PMID 20971185]; Dasatinib [PMID 20579391]; Enterolactone [PMID 19167446]; FR900359 [PMID 37730182]; Lactic Acid [PMID 30851411]; Resveratrol [PMID 19167446]; adenine [PMID 24211769]; afimoxifene [PMID 21233418]; aflatoxin B1 [PMID 19770486, 22100608, 25378103, 27153756]; aflatoxin M1 [PMID 30928695]; all-trans-retinoic acid [PMID 21934132, 33167477]; antimycin A [PMID 33512557]; arsenite(3-) [PMID 32406909]; benzo[a]pyrene [PMID 22228805, 32234424]; benzo[a]pyrene diol epoxide I [PMID 20382639]; bisphenol A [PMID 29275510, 33221593]; butanal [PMID 26079696]; cadmium atom [PMID 35301059]; cisplatin [PMID 21858171, 24211769]; coumestrol [PMID 19167446]; cyclosporin A [PMID 19770486, 25562108]; dicrotophos [PMID 28302478].
TIPIN is affected by dioxygen [PMID 26516004]; dorsomorphin [PMID 27188386]; estrogen [PMID 21233418]; ethyl methanesulfonate [PMID 24211769]; etoposide [PMID 24211769]; hydroxyurea [PMID 24211769]; methyl methanesulfonate [PMID 24211769]; mitomycin C [PMID 24211769]; piroxicam [PMID 21858171]; quercetin [PMID 21632981]; silicon dioxide [PMID 25895662]; sodium arsenite [PMID 28595984, 34032870]; sunitinib [PMID 31533062]; testosterone enanthate [PMID 17440010]; tris(2-butoxyethyl) phosphate [PMID 29024780]; urethane [PMID 28818685]; valproic acid [PMID 15901671, 23179753, 25979313, 26272509, 27188386].
TIPIN is in a complex with G3BP1.